Organism: Homo sapiens
Source: DisGeNet, disease

Members (597):
- AAAS, ABCC4, ABCG5, ABO, ABR, ACE, ACHE, ACRBP, ACSL4, ACSM3, ADAM28, ADAM9, ADAMTS8, ADI1, ADRB2, AGR2, AHCYL2, AHR, AKAP13, AKR1C3, AKT1, ALAD, ALDH1A2, ALOXE3, AMACR, ANTXR2, ANXA1, ANXA3, ANXA4, AOX1, APC, APEX1, APPL2, AR, ARG2, ARHGEF5, ARID1A, ARID2, ARID4A, ARL6IP1, ASH1L, ASZ1, ATAD3A, ATF3, ATM, ATP7B, ATR, AURKA, AZGP1, B2M
- B4GALT4, BAD, BAP1, BAX, BAZ2A, BCAS1, BCL2, BGLAP, BMP7, BMPR1B, BNIP3, BRAF, BRCA1, BRCA2, BRD4, BRPF1, CALCA, CALR, CAMKK2, CAPNS1, CASP9, CASZ1, CAV1, CAV2, CBR1, CBX1, CCHCR1, CCND1, CCND2, CD82, CD9, CDC27, CDH1, CDH12, CDH13, CDK12, CDK2AP2, CDKN1A, CDKN1B, CELF2, CHD1, CHD3, CHD6, CHD7, CHEK2, CHST14, CIZ1, CLDN3, CLDN7, CLDN9
- CLIC4, CLPTM1L, CLU, CNN3, CNOT3, COL15A1, COL5A1, COL5A3, COMT, CPNE3, CREB3L4, CREBBP, CREG1, CRYAB, CRYL1, CSRP1, CST1, CST6, CTBP2, CTNNB1, CTSB, CTSD, CUL3, CX3CL1, CXCL12, CXCL8, CYP11B2, CYP17A1, CYP19A1, CYP1A1, CYP1B1, CYP2A6, CYP2C18, CYP2C19, CYP2E1, CYP3A4, CYP3A43, CYP3A5, CYP7B1, DAB2IP, DAG1, DCAF6, DCXR, DDR1, DEFB1, DEGS1, DHDH, DHX30, DIABLO, DNAJC10
- DNAJC3, DNASE1L2, DNMT1, DNMT3B, EAF2, EFEMP2, EGF, EGFR, EGR1, EHBP1, EHF, EHHADH, EI24, EIF2AK2, EIF3A, EIF3H, ELAC2, EMP1, EMP3, ENPP5, EPCAM, EPHB2, EPHX1, EPRS1, EPS8L3, ERBB2, ERBB3, ERCC2, ERF, ERG, ERP29, ERP44, ESR1, ESR2, ETV1, ETV3, ETV4, ETV5, EWSR1, EZH2, EZR, FAF2, FASLG, FBLN1, FBLN5, FBXO44, FGF10, FGF2, FGFR4, FHIT
- FOLH1, FOXA1, FOXA3, FOXC1, FOXO1, FOXP4, GADD45A, GALNT3, GCNT1, GDF15, GGT1, GHR, GJA1, GNG5, GNMT, GOLGA4, GPX3, GRB7, GREB1, GRHPR, GRPR, GSK3B, GSTA1, GSTCD, GSTK1, GSTM1, GSTM3, GSTO1, GSTP1, GSTT1, GUCD1, H2BC7, H4C4, HAO1, HBG1, HBG2, HDAC6, HERPUD1, HIF1A, HIP1, HMGN5, HMOX1, HNF1B, HNRNPH1, HOXB13, HOXB9, HOXD3, HPGD, HPN, HRAS
- HSD17B1, HSD17B3, HSD3B1, HSD3B2, HSP90AB1, HSP90B1, HSPA1A, ICAM1, ID3, IDH1, IGF1, IGF2R, IGFBP3, IGFBP6, IGFBP7, IGSF5, IL10, IL16, IL17RC, IL17RD, IL18, IL1RN, IL2, IL24, IL27, IL6, IL6ST, INS, INTS4, IRAK4, IRS1, ITGB3, ITPR1, ITSN1, ITSN2, IVNS1ABP, JADE2, JAK1, JAK2, JAZF1, JUP, KAT6A, KDELR1, KDM6A, KEAP1, KLF15, KLF6, KLK2, KLK3, KLK5
- KLKP1, KMT2A, KMT2C, KMT2D, KRAS, LAMB2, LAMC1, LCE2B, LDAH, LDHB, LEP, LIFR, LMTK2, LPAR1, LPL, LRP1B, LRP2, LZTS1, M6PR, MAD1L1, MAP3K1, MAP3K7, MAPK3, MATN4, MBD1, MBD2, MBTPS1, MC2R, MDM2, MED12, MET, MGA, MIF, MLH1, MME, MMP13, MMP9, MPO, MSH3, MSMB, MSR1, MT2A, MTAP, MTHFR, MUC4, MXI1, MYBBP1A, MYC, MYCL, MYH14
- NAGK, NAGLU, NAT1, NAT2, NBN, NCOA1, NCOA2, NCOA3, NCOA7, NCOR1, NDRG1, NDST2, NDST4, NFE2L2, NFIC, NGFR, NIPAL3, NKX3-1, NOS3, NOX3, NPPA, NPR3, NQO1, NR3C1, NRP1, NUCB2, OGG1, OLFM1, P4HB, PAK6, PALB2, PAQR4, PARD3, PARP1, PATJ, PAWR, PAX6, PCDH11Y, PCDH8, PDE4D, PDHA1, PDIA3, PDP1, PDS5A, PDZK1, PDZK1IP1, PENK, PGAM2, PGRMC1, PHGDH
- PIGP, PIK3CA, PIK3CB, PIK3CD, PIK3R1, PIK3R2, PITX3, PKP3, PLAU, PLAUR, PLEK2, PML, PMS1, PODXL, PON1, PPARA, PPFIBP2, PPL, PPP2R2A, PPP3CA, PRDX2, PRKACB, PRKCZ, PRKDC, PRNP, PRRX1, PRSS8, PSCA, PSMC3IP, PTEN, PTGS2, PTHLH, PTPRC, PTPRK, PTRH2, PYHIN1, QARS1, RAB4B, RAD23B, RAG1, RALBP1, RASD1, RB1, REC8, RFK, RFX6, RGMB, RLIM, RLN2, RNASE4
- RNASEL, RNF130, RNF31, RNF43, ROBO1, ROBO2, RPL10, RPL11, RPL12, RPN2, RPRD2, RPS19, RRAS, RUNX1, RXRA, SAMD9, SDF2L1, SELENOP, SELENOS, SENP6, SERINC3, SERPINA3, SERPINB10, SERPINE1, SERPINF1, SESN3, SETD2, SETDB1, SF3B1, SHBG, SIL1, SIRT1, SLC12A2, SLC22A3, SLC26A4, SLC31A1, SLC39A1, SLC4A2, SLC5A5, SLC7A1, SMARCA1, SMARCAD1, SOD2, SOX2, SP5, SPATA18, SPEN, SPINK1, SPINK5, SPOCK1
- SPON2, SPOP, SRD5A1, SRD5A2, SSBP2, SSR2, SSX2, ST14, STAB2, STARD10, STARD3, STAT3, STEAP4, STMN1, SULT1A1, SULT1E1, SULT2A1, SULT2B1, SURF4, TAF1L, TAP1, TBC1D2, TBL1XR1, TBX3, TBXAS1, TCEAL7, TCN2, TCP1, TERT, TET2, TGFA, TGFB1, TGFBR2, THYN1, TIMP4, TIRAP, TJP3, TLR4, TLR5, TLR6, TMEFF2, TMF1, TMOD1, TMPRSS2, TMSB4X, TNFRSF10A, TNFRSF21, TNFSF10, TOM1L1, TOP2A
- TP53, TPBG, TPD52, TPD52L1, TPP1, TPT1, TRAF1, TRPM4, TST, TTC9C, TXNDC5, TXNRD2, TYMS, U2AF1, UCK2, UCP3, UGT2B15, UGT2B17, UMPS, UNC13D, USO1, USP28, USP7, UXT, VAV3, VDR, VEGFA, VIM, VIP, VPS52, WAC, WASF3, WNT10B, WNT4, XPO1, XRCC1, ZBED1, ZBTB16, ZBTB20, ZBTB7A, ZFAND5, ZFHX3, ZFP36L2, ZIC2, ZMYM3, ZNF160, ZNF292

Category: Malignant neoplasm of prostate